chromosome-anchoring protein RacA
KEGG ortholog K11686
Symbol: racA

[Functional classification]
* KEGG Orthology (KO) > Brite Hierarchies > Protein families: genetic information processing > Chromosome and associated proteins
* Chromosome and associated proteins > Prokaryotic type > Chromosome partitioning proteins > Other chromosome partitioning proteins

[Genes in model organisms]
* Bacillus subtilis subsp. subtilis 168: racA

[Cross-references]
* COG: COG0789

[References]
* Ben-Yehuda S et al. RacA, a bacterial protein that anchors chromosomes to the cell poles. Science 299:532-6 (2003) PMID:12493822
